Olfr193 (MGI:MGI:3030027)
Organism: Mus musculus
Type: Gene Ontology causal activity model

Annotated activities:
- Or5h25 acts causally upstream of or within G protein-coupled receptor signaling pathway [PMID 14611657]
- Or5h25 acts causally upstream of or within sensory perception of smell [PMID 14611657]
- Or5h25 has olfactory receptor activity [PMID 14611657]
Other statements:
- Or5h25 (located in membrane) [PMID 14611657]